C2b-C2b:*-*:C2b+C2b-C2b+C2b; C2b-C2b:*-*:C2b+C2b-C2b+C2b; C2b-C2b:*-*:C2b+C2c-C2b+C2c; C2b-C2b:*-*:C2b+C2c-C2b+C2c; C2b-C2b:*-*:C2b+C2c-C2b+C2c; C2b-C2b:*-*:C2b+C2c-C2b+C2c; C2c-C2c:*-*:C1a+C2b+C2b-C1a+C2b+C2b; C2c-C2c:*-*:C1a+C2b+C2b-C1a+C2b+C2b
KEGG reaction class RC01960 (atom-type changes at the reaction centre, the different atoms and the matched atoms)

Substrate-product pairs
  Lycopene / 7,9,7',9'-tetracis-Lycopene

Reactions
  7,9,7',9'-tetracis-Lycopene <=> Lycopene (R07512)

Pathways
  Carotenoid biosynthesis (rn00906)
  Metabolic pathways (rn01100)
  Biosynthesis of secondary metabolites (rn01110)

Orthologs
  prolycopene isomerase [EC:5.2.1.13] (K09835)
